PKP3: innate immunity interactions
Curated in InnateDB. Organism: Homo sapiens.

EED interacts with PKP3 (physical association). anti bait coimmunoprecipitation, epithelial cell, prostate gland, PMID 24457600; affinity chromatography technology, PMID 24457600